Kinetic measurements of one enzymatic reaction
Bacillus subtilis: cephalosporin-C deacetylase (EC 3.1.1.41), cah (P94388). Source: Physical properties and kinetic behavior of a cephalosporin acetylesterase produced by Bacillus subtilis (PMID 241292).
  forward direction; rate law Michaelis-Menten; pH 7, 25 °C; Vmax 6.917e-07 mol s^-1 g^-1, Km(7-Aminocephalosporanic acid) 0.0028 M, concentration(7-Aminocephalosporanic acid) 0.625 to 10 mg/ml
  forward direction; rate law Competitive product inhibition; pH 7, 25 °C; Ki(Acetate) 0.05 M
  forward direction; rate law Competitive product inhibition; pH 7, 25 °C; Ki(deacetyl-7-Aminocephalosporanic acid) 0.036 M

Reaction: H2O + 7-Aminocephalosporanic acid <-> Acetate + deacetyl-7-Aminocephalosporanic acid (SABIO-RK)
MetaNetX Reaction: MNXR132373